2,6-dichlorobenzoquinone (cpd38835) in ModelSEED biochemistry

formula C6H2Cl2O2, charge 0; SMILES O=C1C=C(Cl)C(=O)C(Cl)=C1; InChIKey JCARTGJGWCGSSU-UHFFFAOYSA-N

Synonyms: 2,6-DCBQ; 2,6-dichloquinone; 2,6-dichloro-1,4-benzoquinone; 2,6-dichloro-2,5-cyclohexadiene-1,4-dione; 2,6-dichloro-p-benzoquinone; 2,6-dichlorocyclohexa-2,5-diene-1,4-dione; 2,6-dichloroquinone; DCBQ

MetaCyc CPD-22339; ChEBI 147298

Formed in:
- O2 + FADH2 + 2,4,6-Trichlorophenol => H2O + FAD + Cl- + 2,6-dichlorobenzoquinone (rxn55462)
Consumed in:
- FADH2 + 2,6-dichlorobenzoquinone => FAD + 2,6-Dichlorohydroquinone (rxn60245)